Organism: Mus musculus

Receptors in cell-cell communication lists:
Tnfrsf14 (Tumor necrosis factor receptor superfamily member 14): listed by Baccin 2020, Cain 2020, CellChatDB v2, CellTalkDB, ConnectomeDB2025, Ding 2016, LIANA mouse consensus, NicheNet v1, OmniPath ligrecextra, Skelly 2018, Yuzwa 2016; LIGHT signalling; secreted signaling; KEGG: mmu04060; stimulation; Cytokine; secreted ligand; curators' verdict: correct; PMID 9739048, 10894944, 27982078, 26977880, 11164894, 9462508, 16189514, 10799510, 11390428, 34709351, 10318773, 11239407
Ltbr (Tumor necrosis factor receptor superfamily member 3): listed by Baccin 2020, Cain 2020, CellChatDB v2, CellTalkDB, ConnectomeDB2025, LIANA mouse consensus, NicheNet v1, OmniPath ligrecextra, Skelly 2018, Yuzwa 2016; LIGHT signalling; secreted signaling; KEGG: mmu04060; inferred from the human pair; stimulation; Cytokine; secreted ligand; curators' verdict: correct; PMID 16557300, 10799510, 26977880, 10318773, 9739048, 9462508, 12571250, 11239407
Fas (Tumor necrosis factor receptor superfamily member 6): listed by CellTalkDB; PMID 12384428
TNFRSF6B: listed by Yuzwa 2016
Traf2 (TNF receptor-associated factor 2): listed by NicheNet v1; predicted

Ligand: Tnfsf14
Protein name: Tumor necrosis factor ligand superfamily member 14